MNXR205470: reaction in the MetaNetX namespace

Reaction: (S)-carnitine (MNXM1105736) [side 1] + (6Z,9Z,12Z,15Z,18Z,21Z)-Tetracosa-6,9,12,15,18,21-hexaenoylcarnitine (MNXM1505111) [side 2] = (S)-carnitine (MNXM1105736) [side 2] + (6Z,9Z,12Z,15Z,18Z,21Z)-Tetracosa-6,9,12,15,18,21-hexaenoylcarnitine (MNXM1505111) [side 1]
Mass and charge balanced. Transport between compartments.
Compounds:
- (S)-carnitine (MNXM1105736; chebi:11060), C7H15NO3, charge 0, SMILES C[N+](C)(C)C[C@@H](O)CC(=O)[O-]
- (6Z,9Z,12Z,15Z,18Z,21Z)-Tetracosa-6,9,12,15,18,21-hexaenoylcarnitine (MNXM1505111; hmdb:HMDB0241636), C31H49NO4, charge 0, SMILES CCC=CCC=CCC=CCC=CCC=CCC=CCCCCC(=O)OC(CC(=O)[O-])C[N+](C)(C)C

The same reaction in each source database:
- VMH HMR_2931: L-Carnitine [endoplasmic reticulum] + 6Z,9Z,12Z,15Z,18Z,21Z-Tetracosahexaenoylcarnitine [cytosol] => L-Carnitine [cytosol] + 6Z,9Z,12Z,15Z,18Z,21Z-Tetracosahexaenoylcarnitine [endoplasmic reticulum]
